Curated chemical-gene interactions, Comparative Toxicogenomics Database
Organism: Homo sapiens

The compound results in increased activity of protein:
- CYP19A1 (PMID 16996190)
- NR1I2 (PMID 16565514)
- NR1I3 (PMID 28927721)
- RARB (PMID 20143881)

The compound results in increased expression of mRNA:
- ACYP2 (PMID 30391265)
- CYP3A4 (PMID 16565514)

The compound results in decreased expression of mRNA:
- ALDH2 (PMID 30391265)

Interactions in context:
- ACYP2 protein affects the reaction [the compound inhibits the reaction [BDNF protein results in increased expression of GAP43 protein]] (PMID 30391265)
- ACYP2 protein affects the reaction [the compound inhibits the reaction [FGF2 protein results in increased expression of GAP43 protein]] (PMID 30391265)
- ACYP2 protein affects the susceptibility to the compound (PMID 30391265)
- the compound results in increased expression of and results in increased activity of ACYP2 protein (PMID 30391265)
- the compound results in decreased expression of and results in decreased activity of ALDH2 protein (PMID 30391265)
- the compound inhibits the reaction [BDNF protein results in increased expression of GAP43 protein] (PMID 30391265)
- the compound binds to and results in increased activity of ESR1 protein (PMID 33049310)
- the compound binds to and results in increased activity of ESR2 protein (PMID 33049310)
- the compound inhibits the reaction [FGF2 protein results in increased expression of GAP43 protein] (PMID 30391265)
- the compound binds to and results in increased activity of NR1I2 protein (PMID 33049310)
- the compound binds to and results in increased activity of PPARG protein (PMID 33049310)
- the compound binds to and results in increased activity of THRB protein (PMID 33049310)

Effects on cell and tissue processes:
- the compound results in decreased cell population proliferation, in Intestine, Large, Cell Line, Tumor (PMID 25944804)
- ACYP2 protein affects the reaction [the compound inhibits the reaction [BDNF protein results in increased neuron projection]], in Fetus, Neural Stem Cells, Cells, Cultured (PMID 30391265)
- ACYP2 protein affects the reaction [the compound inhibits the reaction [FGF2 protein results in increased neuron projection]], in Fetus, Neural Stem Cells, Cells, Cultured (PMID 30391265)
- the compound inhibits the reaction [BDNF protein results in increased neuron projection], in Fetus, Neural Stem Cells, Cells, Cultured (PMID 30391265)
- the compound inhibits the reaction [FGF2 protein results in increased neuron projection], in Fetus, Neural Stem Cells, Cells, Cultured (PMID 30391265)
- ACYP2 protein affects the reaction [the compound results in decreased wound healing, spreading of cells], in Fetus, Neural Stem Cells, Cells, Cultured (PMID 30391265)
- the compound results in decreased wound healing, spreading of cells, in Fetus, Neural Stem Cells, Cells, Cultured (PMID 30391265)

Compound: oxadiazon (MeSH C012466)
